Pathway: thiamine diphosphate biosynthesis
Organism: Rhodopseudomonas palustris (strain BisB18)

Class: Cofactor biosynthesis

Member: Phosphomethylpyrimidine synthase, gene thiC (RPC_2162), UniProt Q216H0, EC 4.1.99.17
  5-amino-1-(5-phospho-beta-D-ribosyl)imidazole + S-adenosyl-L-methionine = 4-amino-2-methyl-5-(phosphooxymethyl)pyrimidine + CO + 5'-deoxyadenosine + formate + L-methionine + 3 H(+) [RHEA:24840]
  Cofactors: [4Fe-4S] cluster
  Evidence for the pathway: by sequence model
Member: Thiazole synthase, gene thiG (RPC_2164), UniProt Q216G8, EC 2.8.1.10
  [ThiS sulfur-carrier protein]-C-terminal-Gly-aminoethanethioate + 2-iminoacetate + 1-deoxy-D-xylulose 5-phosphate = [ThiS sulfur-carrier protein]-C-terminal Gly-Gly + 2-[(2R,5Z)-2-carboxy-4-methylthiazol-5(2H)-ylidene]ethyl phosphate + 2 H2O + H(+) [RHEA:26297]
  Location: Cytoplasm
  Function: Catalyzes the rearrangement of 1-deoxy-D-xylulose 5-phosphate (DXP) to produce the thiazole phosphate moiety of thiamine. Sulfur is provided by the thiocarboxylate moiety of the carrier protein ThiS. In vitro, sulfur can be provided by H(2)S.
  Evidence for the pathway: by sequence model
